The Channel-forming Vibrio Type III Secretion Effector, VopQ (VopQ) Family (TC 1.C.87)
============================================================

Transporter Classification Database family. Class 1: Channels/Pores; subclass 1.C: Pore-Forming Toxins (Proteins and Peptides). 3 transport systems.

1.C.87.1.1  Pore-forming Vibrio outer protein Q, VopQ, or Vibrio effector protein, VepA of 492 aas (Sreelatha et al. 2013).
  Example: VopQ of Vibrio parahaemolyticus [Proteobacteria]
  Substrates: protein polypeptide chain
  Protein: Q87P38 - Uncharacterized protein - Vibrio parahaemolyticus serotype O3:K6 (strain RIMD 2210633) - 2 TMS

1.C.87.1.2  VopQ orthologue of 554 aas
  Example: VopQ of Vibrio harveyi [Proteobacteria]
  Substrates: protein polypeptide chain
  Protein: A7MZ88 - Uncharacterized protein - Vibrio harveyi (strain ATCC BAA-1116 / BB120) - 1 TMS

1.C.87.1.3  VopQ orthologue of 479 aas
  Example: VopQ of Photobacterium sp. AK15 [Proteobacteria]
  Substrates: protein polypeptide chain
  Protein: L8JIJ6 - Uncharacterized protein - Photobacterium sp. AK15